Text mining of the figure suggests these Homo sapiens genes: NPS, CD4, SAMD9L

Caption: Au NPs-based self-therapeutic nanomaterials for the topical treatment of psoriasis. a MTX-GNPs were prepared to inhibit the exacerbation of psoriasis via reshaping the immune infiltration and cytokine secretion of the skin. Reproduced with permission []. Copyright 2020, Elsevier. b siRNA conjugated with spherical nucleic acid gold nanoparticles were developed for the reduction of T cell activation and inflammatory gene expression to topically control the progress of psoriasis. Reproduced with permission []. Copyright 2017, Elsevier. c Alkyl-terminated Au NPs were synthesized as self-therapeutic nanomedicines for topically preventing and treating imiquimod-induced psoriasis mice via downregulation of gene expression involved in the interleukin-17 signaling pathway. Reproduced with permission []. Copyright 2017, American Chemical Society
Paper: Advances in the modulation of ROS and transdermal administration for anti-psoriatic nanotherapies. Jiangmei Xu, et al. J Nanobiotechnology. 2022;20:448. PMC9569062, F5
Pathway figure: Advances in the modulation of ROS and transdermal administration for anti-psoriatic nanotherapies
